Pathway: riboflavin biosynthesis
Organism: Chlorobium phaeovibrioides (strain DSM 265 / 1930) (Prosthecochloris vibrioformis (strain DSM 265))

Class: Cofactor biosynthesis

Sub-pathway: 2-hydroxy-3-oxobutyl phosphate from D-ribulose 5-phosphate
Step 1 of 1: Riboflavin biosynthesis protein RibBA, gene ribBA (Cvib_1382), UniProt A4SFY4, EC 4.1.99.12, 3.5.4.25
  D-ribulose 5-phosphate = (2S)-2-hydroxy-3-oxobutyl phosphate + formate + H(+) [RHEA:18457]
  GTP + 4 H2O = 2,5-diamino-6-hydroxy-4-(5-phosphoribosylamino)-pyrimidine + formate + 2 phosphate + 3 H(+) [RHEA:23704]
  Cofactors: Mg(2+), Mn(2+), Zn(2+)
  Function: Catalyzes the conversion of D-ribulose 5-phosphate to formate and 3,4-dihydroxy-2-butanone 4-phosphate.
  Function: Catalyzes the conversion of GTP to 2,5-diamino-6-ribosylamino-4(3H)-pyrimidinone 5'-phosphate (DARP), formate and pyrophosphate.
  Evidence for the pathway: by sequence model

Sub-pathway: 5-amino-6-(D-ribitylamino)uracil from GTP
Step 1 of 4: Riboflavin biosynthesis protein RibBA, gene ribBA (Cvib_1382), UniProt A4SFY4, EC 4.1.99.12, 3.5.4.25
  D-ribulose 5-phosphate = (2S)-2-hydroxy-3-oxobutyl phosphate + formate + H(+) [RHEA:18457]
  GTP + 4 H2O = 2,5-diamino-6-hydroxy-4-(5-phosphoribosylamino)-pyrimidine + formate + 2 phosphate + 3 H(+) [RHEA:23704]
  Cofactors: Mg(2+), Mn(2+), Zn(2+)
  Function: Catalyzes the conversion of D-ribulose 5-phosphate to formate and 3,4-dihydroxy-2-butanone 4-phosphate.
  Function: Catalyzes the conversion of GTP to 2,5-diamino-6-ribosylamino-4(3H)-pyrimidinone 5'-phosphate (DARP), formate and pyrophosphate.
  Evidence for the pathway: by sequence model

Sub-pathway: riboflavin from 2-hydroxy-3-oxobutyl phosphate and 5-amino-6-(D-ribitylamino)uracil
Step 1 of 2: 6,7-dimethyl-8-ribityllumazine synthase, gene ribH (Cvib_1632), UniProt A4SGN3, EC 2.5.1.78
  (2S)-2-hydroxy-3-oxobutyl phosphate + 5-amino-6-(D-ribitylamino)uracil = 6,7-dimethyl-8-(1-D-ribityl)lumazine + phosphate + 2 H2O + H(+) [RHEA:26152]
  Evidence for the pathway: by sequence model
